Relations of Homo sapiens NEU4 in Recon X, through Pathway Commons
The pairs below are inferred automatically from reactions and complexes. Any citations are for those, not for the pair itself.

NEU4 catalyses a step that follows the step catalysed by ENGASE [PMID 10191093, 12114544].
NEU4 catalyses a step that precedes the step catalysed by BCKDHB [PMID 10191093, 11522391, 12192086]; CMAS [PMID 9689047, 10191093]; SLC17A5 [PMID 1634229, 1756715, 2768261, 3136930, 8370580, 8591035 and 9 more]; TMEM91 [PMID 10191093, 11522391, 12192086].
NEU4 controls production of N-acetylneuraminate [PMID 1634229, 1756715, 3136930, 8370580, 8591035, 8985184 and 4 more].